xanthan biosynthesis (MetaCyc pathway; reactions matched in BKMS-react)

1. UDP-alpha-D-glucuronate + alpha-D-Man-(1->3)-beta-D-Glc-(1->4)-alpha-D-Glc-1-diphospho-ditrans,octacis-undecaprenol = UDP + beta-D-GlcA-(1->2)-alpha-D-Man-(1->3)-beta-D-Glc-(1->4)-alpha-D-Glc-1-diphospho-ditrans,octacis-undecaprenol
   enzyme: D-Man-alpha-(1->3)-D-Glc-beta-(1->4)-D-Glc-alpha-1-diphosphoundecaprenol 2-beta-glucuronosyltransferase (EC 2.4.1.264)
   note: natural substrates
   ids: MetaCyc RXN-11790; BRENDA BR49253
2. GDP-mannose + D-Glc-beta-(1->4)-Glc-alpha-1-diphospho-ditrans,octacis-undecaprenol = GDP + D-Man-alpha-(1->3)-D-Glc-beta-(1->4)-D-Glc-alpha-1-diphospho-ditrans,octacis-undecaprenol
   enzyme: GDP-mannose:cellobiosyl-diphosphopolyprenol alpha-mannosyltransferase (EC 2.4.1.252)
   note: natural substrates
   ids: MetaCyc RXN-11788; BRENDA BR49255
3. UDP-glucose + ditrans,octacis-undecaprenyl phosphate = UMP + alpha-D-glucopyranosyl-diphospho-ditrans,octacis-undecaprenol
   enzyme: undecaprenyl-phosphate glucose phosphotransferase (EC 2.7.8.31) [Escherichia coli K-12 wcaJ]
   note: natural substrates
   ids: MetaCyc RXN-11791; BRENDA BR49259
4. GDP-alpha-D-mannose + beta-D-GlcA-(1rarr2)-alpha-D-Man-(1rarr3)-beta-D-Glc-(1rarr4)-alpha-D-Glc-1-diphospho-ditrans,octacis-undecaprenol = GDP + D-Man-beta-(1rarr4)-GlcA-beta-(1rarr2)-D-Man-alpha-(1rarr3)-D-Glc-beta-(1rarr4)-D-Glc-alpha-PP-Und + H+
   enzyme: GlcA-beta-(1->2)-D-Man-alpha-(1->3)-D-Glc-beta-(1->4)-D-Glc-alpha-1-diphospho-ditrans,octacis-undecaprenol 4-beta-mannosyltransferase (EC 2.4.1.251)
   note: natural substrates
   ids: MetaCyc RXN-11789
5. UDP-alpha-D-glucose + alpha-D-Glc-PP-Und = beta-D-Glc-(1rarr4)-alpha-D-Glc-PP-Und + UDP + H+
   enzyme:  (EC 2.4.1)
   note: natural substrates
   ids: MetaCyc RXN-11792
6. D-Man-beta-(1rarr4)-GlcA-beta-(1rarr2)-D-Man-alpha-(1rarr3)-D-Glc-beta-(1rarr4)-D-Glc-alpha-PP-Und + acetyl-CoA = D-Man-beta-(1rarr4)-GlcA-beta-(1rarr2)-6-O-acetyl-D-Man-alpha-(1rarr3)-D-Glc-beta-(1rarr4)-D-Glc-alpha-PP-Und + coenzyme A
   enzyme: no enzyme assigned
   note: natural substrates
   ids: MetaCyc RXN-11800
7. D-Man-beta-(1rarr4)-GlcA-beta-(1rarr2)-6-O-acetyl-D-Man-alpha-(1rarr3)-D-Glc-beta-(1rarr4)-D-Glc-alpha-PP-Und + acetyl-CoA = 6-O-acetyl-beta-D-mannosyl-(1,4)-beta-D-glucoronate-(1,2)-alpha-N-acetyl-D-mannosyl-(1,3)-beta-D-glucosyl-(1,4)-alpha-D-glucosyl-PP-Und + coenzyme A
   enzyme: no enzyme assigned
   note: natural substrates
   ids: MetaCyc RXN-11801
8. D-Man-beta-(1rarr4)-GlcA-beta-(1rarr2)-6-O-acetyl-D-Man-alpha-(1rarr3)-D-Glc-beta-(1rarr4)-D-Glc-alpha-PP-Und + phosphoenolpyruvate = 4,6-CH3(COO-)C-beta-D-Man-(1rarr4)-beta-GlcA-(1rarr2)-6-O-acetyl-alpha-D-Man-(1rarr3)-beta-D-Glc-(1rarr4)-alpha-D-Glc-PP-Und + phosphate
   enzyme: xanthan ketal pyruvate transferase (EC 2.5.1.95)
   note: natural substrates
   ids: MetaCyc RXN-11802
9. 6-O-acetyl-beta-D-mannosyl-(1,4)-beta-D-glucoronate-(1,2)-alpha-N-acetyl-D-mannosyl-(1,3)-beta-D-glucosyl-(1,4)-alpha-D-glucosyl-PP-Und = xanthan + di-trans,octa-cis-undecaprenyl diphosphate
   enzyme: no enzyme assigned
   note: natural substrates
   ids: MetaCyc RXN-11804
10. 4,6-CH3(COO-)C-beta-D-Man-(1rarr4)-beta-GlcA-(1rarr2)-6-O-acetyl-alpha-D-Man-(1rarr3)-beta-D-Glc-(1rarr4)-alpha-D-Glc-PP-Und = xanthan + di-trans,octa-cis-undecaprenyl diphosphate
   enzyme: no enzyme assigned
   note: natural substrates
   ids: MetaCyc RXN-11799
Gene names in square brackets are Swiss-Prot proteins with that EC number.